Alternate Carbon, Butanediol Metabolism in Pseudomonas putida KT2440
Subsystem of iJN1463, a genome-scale metabolic model of Pseudomonas putida KT2440. It holds 2 reactions and 5 genes.

- R R 2 3 Butanediol + Nicotinamide adenine dinucleotide ⇌ R Acetoin + H+ + Nicotinamide adenine dinucleotide - reduced in the cytosol. R R  butanediol dehydrogenase (EC 1.1.1.4), encoded by bdhA.
- R Acetoin + Coenzyme A + Nicotinamide adenine dinucleotide → Acetaldehyde + Acetyl-CoA + H+ + Nicotinamide adenine dinucleotide - reduced in the cytosol. Acetoin dehydrogenase, encoded by acoA and acoB and acoC and PP_0556.